Ortholog: transcription factor FER-LIKE IRON
KEGG ortholog K26214
Symbol: FIT

Functional classification
* KEGG Orthology (KO) > Brite Hierarchies > Protein families: genetic information processing > Transcription factors
* Transcription factors > Eukaryotic type > Basic helix-loop-helix (bHLH) > HLH domain only

Genes in model organisms
* Arabidopsis thaliana (thale cress): FRU
* Oryza sativa japonica (Japanese rice): 107276663

References
* Jakoby M et al. FRU (BHLH029) is required for induction of iron mobilization genes in Arabidopsis thaliana. FEBS Lett 577:528-34 (2004) PMID:15556641
